# MAFF
Type: protein
Organism: Homo sapiens
Identifier: Q9ULX9
Protein name: Transcription factor MafF

Curated causal relations that act on it:
- HOXD12 (Homeobox protein Hox-D12) down-regulates the activity of MAFF by binding.
  Evidence (PMID 11036080; in vitro): Hoxd12 and MHox, that interact with v-/c-Maf, using the phage display method. The Hox proteins also could associate with the other Maf protein family members, MafB, MafK, MafF, and MafG, but not with Jun and Fos. The Hox proteins negatively regulated the DNA binding, transactivation and cell-transforming abilities of Maf.
- PRRX1 (Paired mesoderm homeobox protein 1) down-regulates the activity of MAFF by binding.
  Evidence (PMID 11036080; in vitro): Hoxd12 and MHox, that interact with v-/c-Maf, using the phage display method. The Hox proteins also could associate with the other Maf protein family members, MafB, MafK, MafF, and MafG, but not with Jun and Fos. The Hox proteins negatively regulated the DNA binding, transactivation and cell-transforming abilities of Maf.